Kinetic measurements of one enzymatic reaction
Bacteroides thetaiotaomicron: chondroitin-sulfate-ABC exolyase (EC 4.2.2.21).
  forward direction; rate law Michaelis-Menten; recombinant; pH 7.6, 37 °C; kcat 38.45 ± 3.167 s^-1, kcat/Km(Dermatan sulfate) 6.383e+05 M^-1 s^-1, Km(Dermatan sulfate) 6.1e-05 ± 8e-06 M, concentration(unknown compound) 0.0015 mg/ml, concentration(Dermatan sulfate) 0.1 to 5 mg/ml
Bacteroides thetaiotaomicron: chondroitin-sulfate-ABC exolyase (EC 4.2.2.21), chonabc (C5G6D7). Source: Composite active site of chondroitin lyase ABC accepting both epimers of uronic acid (PMID 18227125).
  forward direction; rate law Michaelis-Menten; recombinant; pH 7.6, 37 °C; kcat/Km(Dermatan sulfate) 6.3e+05 M^-1 s^-1, kcat 38.45 ± 3.167 s^-1, concentration(Dermatan sulfate) 0.1 to 5 mg/ml, Km(Dermatan sulfate) 6.1e-05 ± 8e-06 M
  forward direction

Reaction: Dermatan sulfate <-> 4-Deoxy-beta-D-gluc-4-enuronosyl-(1,3)-N-acetyl-D-galactosamine 4-sulfate (SABIO-RK)